# ZNF157 (zinc finger protein 157)

Organism: Homo sapiens
Source: CollecTRI2
Regulator class: DNA-binding transcription factor
Content: signed links from curated resources and from text mining of abstracts (ExTRI2); counts in brackets are statements of an increase or a decrease

Targets with no sign in the literature, given a positive sign by the database's default rules (3):
- ZNF81 (zinc finger protein 81): ExTRI2; PMID 8586441
- ZNF41 (zinc finger protein 41): ExTRI2; PMID 8586441
- ZNF182 (zinc finger protein 182): ExTRI2; PMID 8586441
